hydroxymethylglutaryl-CoA lyase
EC 4.1.3.4
Class: Lyases > Carbon-carbon lyases > Oxo-acid-lyases
Systematic name: (S)-3-hydroxy-3-methylglutaryl-CoA acetoacetate-lyase (acetyl-CoA-forming)
Also called: hydroxymethylglutaryl coenzyme A-cleaving enzyme; hydroxymethylglutaryl coenzyme A lyase; 3-hydroxy-3-methylglutaryl coenzyme A lyase; 3-hydroxy-3-methylglutaryl CoA cleaving enzyme; 3-hydroxy-3-methylglutaryl-CoA lyase; (S)-3-hydroxy-3-methylglutaryl-CoA acetoacetate-lyase

## Reaction
(S)-3-hydroxy-3-methylglutaryl-CoA = acetyl-CoA + acetoacetate

## Reactions in KEGG
3-Hydroxy-3-(4-methylpent-3-en-1-yl)glutaryl-CoA <=> 7-Methyl-3-oxo-6-octenoyl-CoA + Acetate (R08090)
(S)-3-Hydroxy-3-methylglutaryl-CoA <=> Acetyl-CoA + Acetoacetate (R01360)

## Substrates
(S)-3-hydroxy-3-methylglutaryl-CoA

## Products
acetyl-CoA; acetoacetate

## Pathways
Valine, leucine and isoleucine degradation (map00280)
Butanoate metabolism (map00650)
Pinene, camphor and geraniol degradation (map00907)
Metabolic pathways (map01100)
Microbial metabolism in diverse environments (map01120)

## Orthologs
hydroxymethylglutaryl-CoA lyase (HMGCL, hmgL, K01640): human HMGCL, HMGCLL1; Arabidopsis AT2G26800

## History
EC 4.1.3.4 created 1961

## References
BACHHAWAT BK et al. The enzymatic cleavage of beta-hydroxy-beta-methylglutaryl coenzyme A to acetoacetate and acetyl coenzyme A. J Biol Chem 216:727-36 (1955) PMID:13271348
